Relations of Homo sapiens H4C5 in Comparative Toxicogenomics Database, through Pathway Commons
This database curates links between chemicals and genes. Its gene-to-gene pairs are inferred by rule, often only because both genes are linked to the same chemical, so the cited papers may not show a direct effect.

H4C5 has its expression controlled by INS [PMID 28628672].
H4C5 has its state changed by AHCY [PMID 17698632, 18487201]; ALDH1A1 [PMID 17079450, 27793605]; ALDH1A2 [PMID 10862743, 12547725, 16166285, 16368932, 16818722, 16982809 and 4 more]; ALDH1A3 [PMID 16207763, 16836633, 17079450, 17473173, 17526768, 18831967 and 1 more]; AQP7 [PMID 11972053, 32406909]; AQP9 [PMID 11972053, 19341753, 32406909]; AS3MT [PMID 28537708, 32406909]; CES1 [PMID 15657354, 18499340]; CTSL [PMID 23968587, 32406909]; CYP26A1 [PMID 17079450, 18059332]; CYP26B1 [PMID 17079450, 29379198]; DDC [PMID 11445284, 17698632]; FLOT1 [PMID 22669515, 25895662]; FLOT2 [PMID 22669515, 25895662]; GH1 [PMID 17311540, 17324600, 17698632]; GSTO1 [PMID 16930657, 32406909]; HCAR2 [PMID 16386710, 17079450]; HCAR3 [PMID 16386710, 17079450]; HMOX1 [PMID 17079450, 21660147]; IL1B [PMID 15382119]; MTHFR [PMID 7647779, 17698632, 19646848]; OGA; PNP [PMID 12928150, 19248796, 32406909]; PPARG [PMID 17079450]; PTGDS [PMID 16386710, 17079450].
H4C5 has its state changed by PTGS1 [PMID 16386710, 17079450]; RDH10 [PMID 16982809, 17079450]; SDR16C5 [PMID 17079450, 27793605]; SELENBP1 [PMID 15964820, 29255262]; SLC28A1 [PMID 17698632, 19139132]; SLCO1B1 [PMID 16479312, 32406909]; TNF.
H4C5 is affected by 1-chloro-2,4-dinitrobenzene [PMID 29267982]; 17beta-estradiol [PMID 16489025, 31614463]; 2,3,7,8-tetrachlorodibenzodioxine [PMID 16489025, 19056653]; 3-isobutyl-1-methyl-7H-xanthine [PMID 28628672]; 5-aza-2'-deoxycytidine [PMID 15657354]; 5-azacytidine [PMID 17698632]; 9-cis-retinoic acid [PMID 15964820]; Arsenic [PMID 25304211]; Lactic Acid [PMID 30851411]; Licochalcone B [PMID 33647349]; N(alpha)-methyl-L-tryptophan [PMID 31054353]; N-benzyloxycarbonyl-L-leucyl-L-leucyl-L-leucinal [PMID 15857753]; Salmeterol xinafoate [PMID 15531761]; acetylsalicylic acid [PMID 16893520]; acrylamide [PMID 32763439]; aflatoxin B1 [PMID 27153756]; all-trans-retinoic acid [PMID 7501971, 16613989, 16845368, 17079450, 17185360, 17428788 and 6 more]; arsenite(3-) [PMID 32406909]; bisphenol A [PMID 29275510]; bisphenol F [PMID 28628672]; budesonide [PMID 18951874]; butyric acid [PMID 15103026]; cadmium atom [PMID 35301059]; chloromethylisothiazolinone [PMID 29267982]; cinnamaldehyde [PMID 29267982].
H4C5 is affected by cisplatin [PMID 27392435]; cyclosporin A [PMID 22147139]; dexamethasone [PMID 12070353, 15382119, 25047013, 28628672]; dimethyl sulfoxide [PMID 15964820]; entinostat [PMID 15059916]; enzyme inhibitor [PMID 23301498]; fluticasone [PMID 15531761]; homocysteine [PMID 17698632]; hydrogen peroxide [PMID 18951874]; hydroquinone [PMID 23416264]; indometacin [PMID 28628672]; iron dichloride [PMID 35984750]; lipopolysaccharide [PMID 15382119]; methoxyacetic acid [PMID 15103026, 18199887]; methylarsonous acid [PMID 19732783]; mocetinostat [PMID 19215824]; nickel dichloride [PMID 16522665]; panobinostat [PMID 19215824]; paracetamol [PMID 29067470]; paraoxon [PMID 24413757]; picene [PMID 32251684]; progesterone [PMID 15857753]; propanal [PMID 26079696]; quizartinib [PMID 34665271]; ribonucleotide.
H4C5 is affected by silicon dioxide [PMID 25895662]; sodium arsenite [PMID 19732783]; theophylline [PMID 18951874]; trichostatin A [PMID 12070353, 16009488, 16740727, 17330857, 17698632, 19503093]; valproic acid [PMID 15103026, 19924110]; versicolorin A [PMID 32106047].
H4C5 is in a complex with CCNA1; CSF2; G3BP1; MGMT; PLAUR; PTEN; PTGS2; RARB; RBP1; SLC1A2; TGM2.